CO (Carbon monoxide)
Signalling relations curated in SPIKE. Organism: Homo sapiens.

Downstream: CO inhibits (-) TNF [Bilban 2008, PMID 18034222]
Downstream: CO inhibits (-) CCL3 [Bilban 2008, PMID 18034222]
Downstream: CO inhibits (-) NPAS2-ARNTL, acting on BMAL1 [Bilban 2008, PMID 18034222]